P. falciparum genes harboring G-quadruplexes

Organism: Plasmodium falciparum 3D7
Source: Malaria Parasite Metabolic Pathways (MPMP)

Proteins in the map:
- PF3D7_0101400: exported protein family 1, pseudogene
- PF3D7_0103100: vacuolar protein sorting-associated protein 51, putative
- PF3D7_0114100: Pfmc-2TM Maurer's cleft two transmembrane protein
- PF3D7_0115700: erythrocyte membrane protein 1, PfEMP1
- PF3D7_0201000: rifin PIR protein
- PF3D7_0205400: PCI domain-containing protein, putative
- PF3D7_0214100: protein transport protein SEC31
- PF3D7_0220000: liver stage antigen 3
- PF3D7_0223500: erythrocyte membrane protein 1, PfEMP1
- PF3D7_0300100: erythrocyte membrane protein 1, PfEMP1
- PF3D7_0300700: rifin
- PF3D7_0303200: lipin, putative
- PF3D7_0309300: N2227-like protein, putative
- PF3D7_0310300: phosphoglycerate mutase, putative
- PF3D7_0312500: apicomplexan amino acid transporter apiat10
- PF3D7_0317600: 40S ribosomal protein S11, putative
- PF3D7_0318200: DNA-directed RNA polymerase II subunit RPB1
- PF3D7_0318600: cleavage and polyadenylation specificity factor, putative
- PF3D7_0319500: RNA-binding protein, putative
- PF3D7_0322000: peptidyl-prolyl cis-trans isomerase
- PF3D7_0322300: diacylglycerol O-acyltransferase
- PF3D7_0324100: Pfmc-2TM Maurer's cleft two transmembrane protein
- PF3D7_0324900: erythrocyte membrane protein 1, PfEMP1
- PF3D7_0400400: erythrocyte membrane protein 1, PfEMP1
- PF3D7_0400900: rifin
- PF3D7_0401900: acyl-CoA synthetase
- PF3D7_0403900: SET domain protein, putative
- PF3D7_0405700: lysine decarboxylase, putative
- PF3D7_0408900: tRNA N6-adenosine threonylcarbamoyltransferase
- PF3D7_0409400: chaperone protein dnaj; heat shock protein 40
- PF3D7_0409600: replication protein A1, large subunit
- PF3D7_0411900: DNA polymerase alpha
- PF3D7_0412700: erythrocyte membrane protein 1, PfEMP1
- PF3D7_0413100: erythrocyte membrane protein 1, PfEMP1
- PF3D7_0413700: lysine decarboxylase-like protein, putative
- PF3D7_0415000: ATPase get3, putative, Get3
- PF3D7_0416000: RNA-binding protein, putative
- PF3D7_0416400: histone acetyltransferase, putative
- PF3D7_0420300: AP2 domain transcription factor
- PF3D7_0420700: erythrocyte membrane protein 1, PfEMP1
- PF3D7_0421100: erythrocyte membrane protein 1, PfEMP1
- PF3D7_0421300: erythrocyte membrane protein 1, PfEMP1
- PF3D7_0422500: pre-mRNA-splicing helicase BRR2, putative
- PF3D7_0423400: apical asparagine-rich protein AARP
- PF3D7_0423500: glideosome associated protein with multiple membrane spans 2
- PF3D7_0500100: erythrocyte membrane protein 1, PfEMP1
- PF3D7_0500500: PIR protein rifin
- PF3D7_0503400: actin-depolymerizing factor 1
- PF3D7_0504400: ATP-dependent helicase, putative
- PF3D7_0507700: nuclear protein localization protein 4, putative
- PF3D7_0509800: phosphatidylinositol 4-kinase beta
- PF3D7_0514300: aspartate--tRNA ligase, putative
- PF3D7_0515300: phosphatidylinositol 3-kinase
- PF3D7_0516700: ubiquitin carboxyl-terminal hydrolase 2, putative
- PF3D7_0517300: serine/arginine-rich splicing factor 1
- PF3D7_0528700: peptidyl-prolyl cis-trans isomerase
- PF3D7_0530900: formin 1
- PF3D7_0601300: exported protein family 1
- PF3D7_0603400: trophozoite exported protein 1
- PF3D7_0603800: NdP2 protein, putative
- PF3D7_0605600: nucleoside diphosphate kinase, putative
- PF3D7_0606700: coatomer alpha subunit, putative
- PF3D7_0608700: T-complex protein 1 subunit zeta
- PF3D7_0611900: lsm12, putative
- PF3D7_0615100: enoyl-acyl carrier reductase
- PF3D7_0616800: malate:quinone oxidoreductase, putative
- PF3D7_0617400: erythrocyte membrane protein 1, PfEMP1
- PF3D7_0617600: PIR protein stevor
- PF3D7_0619400: cell division cycle protein 48 homologue, putative
- PF3D7_0623600: splicing factor-like protein, putative
- PF3D7_0623900: ribonuclease H2 subunit A, putative
- PF3D7_0624600: iswi chromatin-remodeling complex atpase
- PF3D7_0626800: pyruvate kinase
- PF3D7_0627400: mitochondrial import inner membrane translocase subunit TIM22, putative
- PF3D7_0627700: transportin
- PF3D7_0628100: hect domain-containing protein 1, putative
- PF3D7_0628200: eukaryotic translation initiation factor 2-alpha kinase
- PF3D7_0629500: amino acid transporter aat1
- PF3D7_0631400: Pfmc-2TM Maurer's cleft two transmembrane protein
- PF3D7_0632500: erythrocyte membrane protein 1, PfEMP1
- PF3D7_0704400: phosphoinositide-binding protein, putative
- PF3D7_0704900: peptide chain release factor 2
- PF3D7_0705700: 40S ribosomal protein S29, putative
- PF3D7_0708700: cytochrome c oxidase subunit 4, putative, Cox4
- PF3D7_0710400: DNA repair protein RAD14, putative
- PF3D7_0711000: AAA family ATPase, CDC48 subfamily
- PF3D7_0711700: erythrocyte membrane protein 1, PfEMP1
- PF3D7_0712000: erythrocyte membrane protein 1, PfEMP1
- PF3D7_0712800: erythrocyte membrane protein 1, PfEMP1
- PF3D7_0712900: erythrocyte membrane protein 1, PfEMP1
- PF3D7_0714300: palmitoyltransferase, putative
- PF3D7_0718300: cysteine repeat modular protein 2
- PF3D7_0724000: Rab GTPase activator and protein kinase, putative
- PF3D7_0724600: protein kinase, putative
- PF3D7_0724900: kinesin-20, putative
- PF3D7_0726300: DNA mismatch repair protein PMS1, putative
- PF3D7_0733000: erythrocyte membrane protein 1, PfEMP1
- PF3D7_0800100: erythrocyte membrane protein 1, PfEMP1
- PF3D7_0800200: erythrocyte membrane protein 1, PfEMP1
- PF3D7_0800300: erythrocyte membrane protein 1, PfEMP1
- PF3D7_0802800: serine/threonine protein phosphatase 2B catalytic subunit A
- PF3D7_0804900: GTPase-activating protein, putative
- PF3D7_0806800: v-type proton atpase subunit a, putative
- PF3D7_0807300: ras-related protein Rab-18
- PF3D7_0808600: erythrocyte membrane protein 1, PfEMP1
- PF3D7_0808700: erythrocyte membrane protein 1, PfEMP1
- PF3D7_0808900: rifin PIR protein
- PF3D7_0813200: CS domain protein, putative
- PF3D7_0814200: DNA/RNA-binding protein Alba 1
- PF3D7_0814900: superoxide dismutase [Fe]
- PF3D7_0822100: mediator of RNA polymerase II transcription subunit 7, putative
- PF3D7_0824300: GTP-binding protein obg2, putative
- PF3D7_0828400: mitochondrial inner membrane protein OXA1, putative
- PF3D7_0828500: translation initiation factor eIF-2B subunit alpha, putative
- PF3D7_0828600: folate transporter 1 FT1
- PF3D7_0829600: early transcribed membrane protein 8
- PF3D7_0832900: stevor PIR protein
- PF3D7_0833500: erythrocyte membrane protein 1, PfEMP1
- PF3D7_0900100: erythrocyte membrane protein 1, PfEMP1
- PF3D7_0900300: PIR protein rifin
- PF3D7_0901000: rifin
- PF3D7_0902800: serine repeat antigen 9
- PF3D7_0903700: alpha tubulin 1
- PF3D7_0905200: mitochondrial carrier protein, putative
- PF3D7_0907200: GTPase-activating protein, putative
- PF3D7_0909500: subpellicular microtubule protein 1, putative
- PF3D7_0911900: inhibitor of cysteine proteases falstatin
- PF3D7_0915100: SUMO-conjugating enzyme UBC9
- PF3D7_0916000: major facilitator superfamily domain-containing protein, MFS2
- PF3D7_0917600: pre-mRNA-splicing factor ATP-dependent RNA helicase PRP43, putative
- PF3D7_0922500: phosphoglycerate kinase
- PF3D7_0925700: histone deacetylase 1
- PF3D7_0926100: protein kinase, putative
- PF3D7_0926300: protein kinase, putative
- PF3D7_0932100: protein MAM3, putative
- PF3D7_0934500: V-type proton ATPase subunit E, putative
- PF3D7_0935000: U2 small nuclear ribonucleoprotein B'', putative
- PF3D7_1005500: regulator of nonsense transcripts 1, putative
- PF3D7_1008700: tubulin beta chain
- PF3D7_1010000: ribosomal protein L43, mitochondrial, putative
- PF3D7_1011400: proteasome subunit beta type-5
- PF3D7_1014600: transcriptional coactivator ADA2
- PF3D7_1017300: golgi re-assembly stacking protein 2
- PF3D7_1018200: serine/threonine protein phosphatase 8, putative
- PF3D7_1020700: histone acetyltransferase, putative
- PF3D7_1023100: dynein heavy chain, putative
- PF3D7_1028000: methyltransferase, putative
- PF3D7_1033500: WD repeat-containing protein 70, putative
- PF3D7_1033900: ubiquitin-conjugating enzyme e2, putative
- PF3D7_1035400: merozoite surface protein 3
- PF3D7_1035500: merozoite surface protein 6
- PF3D7_1036000: merozoite surface protein 11
- PF3D7_1037100: pyruvate kinase 2, pyrkii
- PF3D7_1039700: Pfmc-2TM Maurer's cleft two transmembrane protein
- PF3D7_1041300: erythrocyte membrane protein 1, PfEMP1
- PF3D7_1100100: erythrocyte membrane protein 1, PfEMP1
- PF3D7_1100200: erythrocyte membrane protein 1, PfEMP1
- PF3D7_1101200: rifin
- PF3D7_1101800: exported protein family 1
- PF3D7_1105700: tRNA-splicing ligase RTCB
- PF3D7_1107300: polyadenylate-binding protein-interacting protein 1, putative
- PF3D7_1108700: heat shock protein 40, type ii
- PF3D7_1110500: vacuolar protein sorting-associated protein 35, putative
- PF3D7_1114700: cyclin-dependent-like kinase clk3
- PF3D7_1116400: guanine nucleotide-exchange factor SEC12
- PF3D7_1117800: DNA mismatch repair protein MLH
- PF3D7_1121400: WD repeat-containing protein, putative
- PF3D7_1123400: eukaryotic peptide chain release factor GTP-binding subunit, putative, erf3
- PF3D7_1136900: subtilisin-like protease 2
- PF3D7_1137400: UVB-resistance protein UVR8 homologue
- PF3D7_1138400: guanylyl cyclase alfa Gca
- PF3D7_1142400: coproporphyrinogen-III oxidase HemF
- PF3D7_1145100: coatomer subunit gamma, putative
- PF3D7_1147500: protein farnesyltransferase subunit beta
- PF3D7_1148000: serine/threonine protein kinase, putative
- PF3D7_1150400: erythrocyte membrane protein 1, PfEMP1
- PF3D7_1200100: erythrocyte membrane protein 1, PfEMP1
- PF3D7_1200600: erythrocyte membrane protein 1, PfEMP1
- PF3D7_1202400: peptidyl-prolyl cis-trans isomerase
- PF3D7_1205100: O-phosphoseryl-tRNA(Sec) selenium transferase, putative
- PF3D7_1211700: DNA replication licensing factor MCM5, putative
- PF3D7_1213800: prolyl-tRNA synthetase proline--tRNA ligase
- PF3D7_1217200: multiple rna-binding domain-containing protein 1
- PF3D7_1217300: GTP-binding protein ENGA
- PF3D7_1218800: secreted ookinete protein, putative
- PF3D7_1219000: formin 2
- PF3D7_1219300: erythrocyte membrane protein 1, PfEMP1
- PF3D7_1228300: NIMA related kinase 1
- PF3D7_1228800: WD repeat-containing protein, putative
- PF3D7_1230400: ATP-dependent protease subunit ClpQ
- PF3D7_1230700: protein transport protein SEC13
- PF3D7_1232200: dihydrolipoyl dehydrogenase, mitochondrial
- PF3D7_1234100: bromodomain protein 5
- PF3D7_1234800: splicing factor 3B subunit 3, putative
- PF3D7_1235500: mRNA methyltransferase, putative, METTL14
- PF3D7_1236700: S-adenosyl-methyltransferase, putative
- PF3D7_1239200: transcription factor with AP2 domain(s)
- PF3D7_1240000: 3-hydroxyisobutyryl-CoA hydrolase, putative
- PF3D7_1240300: erythrocyte membrane protein 1, PfEMP1
- PF3D7_1240400: erythrocyte membrane protein 1, PfEMP1
- PF3D7_1240900: erythrocyte membrane protein 1, PfEMP1
- PF3D7_1243100: zinc finger protein, putative
- PF3D7_1244000: glucose inhibited division protein a homologue, putative
- PF3D7_1255200: erythrocyte membrane protein 1, PfEMP1
- PF3D7_1300300: erythrocyte membrane protein 1, PfEMP1
- PF3D7_1302600: deoxyhypusine hydroxylase
- PF3D7_1306900: U1 small nuclear ribonucleoprotein A, putative
- PF3D7_1308200: carbamoyl phosphate synthetase
- PF3D7_1309300: U4/U6 small nuclear ribonucleoprotein PRP3, putative
- PF3D7_1309700: vacuolar protein sorting-associated protein 18, putative
- PF3D7_1310700: PhIL1-interacting protein PhIP
- PF3D7_1313300: peptidyl-prolyl cis-trans isomerase, putative
- PF3D7_1314800: ubiquitin-like protein, putative
- PF3D7_1315100: serine/threonine protein kinase PK9
- PF3D7_1317800: 40S ribosomal protein S19
- PF3D7_1317900: nucleolar complex protein 4, putative
- PF3D7_1321400: palmitoyltransferase, putative
- PF3D7_1324700: SNARE protein, putative
- PF3D7_1326300: RNA-binding protein, putative
- PF3D7_1329100: myosin F
- PF3D7_1331700: glutamine--tRNA ligase, putative
- PF3D7_1331800: 60S ribosomal protein L23, putative
- PF3D7_1336800: nuclear movement protein, putative
- PF3D7_1337200: 1-deoxy-D-xylulose 5-phosphate synthase
- PF3D7_1342900: ap2 domain transcription factor ap2-hs
- PF3D7_1343000: phosphoethanolamine N-methyltransferase
- PF3D7_1343600: UDP-N-acetylglucosamine pyrophosphorylase, putative
- PF3D7_1346100: protein transport protein SEC61 subunit alpha
- PF3D7_1349700: peptidase, putative
- PF3D7_1353600: ER lumen protein retaining receptor
- PF3D7_1353700: reactive oxygen species modulator 1, putative
- PF3D7_1360900: RNA-binding protein, putative
- PF3D7_1365400: adenylyltransferase and sulfurtransferase uba4, putative
- PF3D7_1368700: mitochondrial carrier protein, putative
- PF3D7_1368800: DNA repair endonuclease XPF, putative
- PF3D7_1373500: erythrocyte membrane protein 1, PfEMP1
- PF3D7_1400300: rifin
- PF3D7_1407100: rRNA 2'-O-methyltransferase fibrillarin, putative
- PF3D7_1411600: GTP-binding protein protein obg1
- PF3D7_1414500: atypical protein kinase, ABC-1 family, putative
- PF3D7_1415700: serine palmitoyltransferase, putative
- PF3D7_1416800: lysine--tRNA ligase, putative
- PF3D7_1420000: splicing factor 3B subunit 4, putative
- PF3D7_1425400: DEAD/DEAH box helicase, putative
- PF3D7_1426200: protein arginine N-methyltransferase 1
- PF3D7_1428300: proliferation-associated protein 2g4, putative
- PF3D7_1430700: NADP-specific glutamate dehydrogenase
- PF3D7_1431300: large subunit GTPase 1, putative
- PF3D7_1434700: mitochondrial import inner membrane translocase subunit TIM17, putative
- PF3D7_1435000: cytochrome c oxidase assembly protein cox15
- PF3D7_1436000: glucose-6-phosphate isomerase
- PF3D7_1444800: fructose-bisphosphate aldolase
- PF3D7_1446400: pyruvate dehydrogenase E1 component subunit beta
- PF3D7_1448000: U3 small nucleolar RNA-associated protein 12, putative
- PF3D7_1451800: sortilin
- PF3D7_1453500: NAD(P) transhydrogenase, putative, nth
- PF3D7_1453700: co-chaperone p23
- PF3D7_1453800: glucose-6-phosphate dehydrogenase-6-phosphogluconolactonase
- PF3D7_1454700: 6-phosphogluconate dehydrogenase, decarboxylating, putative
- PF3D7_1455600: ferlin, putative
- PF3D7_1456800: V-type H(+)-translocating pyrophosphatase, putative, VP1
- PF3D7_1459200: WD repeat-containing protein, putative
- PF3D7_1462800: glyceraldehyde-3-phosphate dehydrogenase
- PF3D7_1469600: acetyl-coa carboxylase
- PF3D7_1472200: histone deacetylase, putative
- PF3D7_1472700: DNA-directed RNA polymerase, alpha subunit, putative
- PF3D7_1475700: tubulin epsilon chain, putative
- PF3D7_1479700: rifin PIR protein
- mal_mito_2: COX 1 cytochrome c oxidase subunit I

Category: Genetic Information Processing > Replication
